Paxilline (cpd09605) in ModelSEED biochemistry

formula C27H33NO4, charge 0, mass 435.0; SMILES CC(C)(O)[C@H]1O[C@H]2CC[C@@]3(C)[C@@](O)(CC[C@H]4Cc5c([nH]c6ccccc56)[C@@]43C)C2=CC1=O; InChIKey ACNHBCIZLNNLRS-UBGQALKQSA-N

KEGG C13782; MetaCyc CPD-16744

Formed in:
- NADPH + O2 + H+ + 13-Desoxypaxilline => H2O + NADP + Paxilline (rxn40180)
- beta-Paxitriol <=> 2 H+ + Paxilline (rxn40217)
- O2 + Reduced flavin + 13-Desoxypaxilline <=> H2O + H+ + Paxilline + Flavin (rxn45398)
Consumed in:
- 2 DMAPP + Paxilline => 2 PPi + 21,22-Diprenylpaxilline (rxn40181)